Target: FSD1L
Organism: Homo sapiens
Identifier: Q9BXM9
Protein name: FSD1-like protein

Regulation collected from pathway and interaction resources:
1. AR (Androgen receptor) regulates transcription of FSD1L [HTRIdb; PMID 20610535]

Intercellular roles and location: intracellular